Pglyrp3 (MGI:MGI:2685266)
Organism: Mus musculus
Type: Gene Ontology causal activity model

Annotated activities:
- Pglyrp3 acts causally upstream of or within negative regulation of natural killer cell differentiation [mutant phenotype: PMID 20709292]
- Pglyrp3 acts causally upstream of or within negative regulation of type II interferon production [mutant phenotype: PMID 20709292]
- Pglyrp3 acts causally upstream of or within biological process involved in interaction with host [mutant phenotype: PMID 20709292]